Organism: Thermoanaerobacter pseudethanolicus (strain ATCC 33223 / 39E) (Clostridium thermohydrosulfuricum)

Sub-pathway: AMP from IMP
Step 1 of 2: Adenylosuccinate synthetase, gene purA (Teth39_2248), UniProt B0K8D7, EC 6.3.4.4
  IMP + L-aspartate + GTP = N(6)-(1,2-dicarboxyethyl)-AMP + GDP + phosphate + 2 H(+) [RHEA:15753]
  Cofactors: Mg(2+)
  Location: Cytoplasm
  Function: Plays an important role in the de novo pathway of purine nucleotide biosynthesis. Catalyzes the first committed step in the biosynthesis of AMP from IMP.
  Evidence for the pathway: by sequence model

Pathway: AMP biosynthesis via de novo pathway (purine metabolism) in Thermoanaerobacter pseudethanolicus (strain ATCC 33223 / 39E) (Clostridium thermohydrosulfuricum).
